curcumene biosynthesis

Organisms with evidence: Lycopersicon hirsutum, Pogostemon cablin, Zingiber officinale, Curcuma longa
Source: PlantCyc 17.0

Identifier: PWY-6257
Pathway class: Sesquiterpenoid Biosynthesis
Linked pathways: (2E,6E)-farnesyl pyrophosphate -> trans, trans-farnesyl pyrophosphate biosynthesis
Expected taxonomic range: Viridiplantae
References: PMID 16970904, 12856930

Summary:
The sesqueterpenoids α-curcumene, (-)-β-curcumene and γ-curcumene are produced by plants as insect repellents and insect feeding deterrents [PMID 12856930]. α-curcumene is a chief constituent of the essential oils of cucurma longa and it has been synthesized in its racemic forms.

Reaction steps:
1. (2E,6E)-farnesyl pyrophosphate => pyrophosphate + γ-curcumene (EC 4.2.3.94; RXN-10599)
   enzyme: gamma-curcumene synthase [Pogostemon cablin], encoded by PatTpsA; evidence: PMID 16970904. Note: A cDNA clone was isolated from Pogostemon cablin. The cDNA was recombinantly expressed in E.coli. The functional characterization of the expressed protein showed it be a sequiterpene synthase. This gene called PatTpsA encoded a protein that catalyzed the cyclization of (2E,6E)-farnesyl pyrophosphate into γ-curcumene.
2. (2E,6E)-farnesyl pyrophosphate => pyrophosphate + (-)-β-curcumene (EC 4.2.3; RXN-10598)
   enzyme: β-curcumene synthase [Vitis vinifera], encoded by VvPNbCur; evidence: PMID 20964856. Note: VvPNbCur is a terpene synthase enzyme found in the Pinot Noir variety of wine grapes. In vitro assays revealed that this enzyme makes a variety of products when incubated with isoprenoid precusors such as FPP. (-)-β-curcumene (22%) is the most prevalent reaction product, followed by (E) γ-bisabolene (18%), (+)-isoitalicene (16%), and (-)-α-bisabolol (14%). Several other minor products were also produced by VvPNbCur, including (S)-β-bisabolene (7%), (+)-epi-β-santalene (7%), (E)-β-farnesene (3 %), γ-curcumene (3%), and (Z)-α-bergomotene. Three unknown compounds were also produced at small levels, each accounting for 5% or less of the total accumulation of compounds.
3. (2E,6E)-farnesyl pyrophosphate => α-curcumene + pyrophosphate (RXN-10597)
   no enzyme is linked to this step in the database

Genes (2): PatTpsA, VvPNbCur
